SPTBN1: pathway-derived functional interactions
Reactome functional interaction network. Organism: Homo sapiens.

- SPTBN1 acts on [catalysis] HRAS, KRAS, NRAS.
- SPTBN1 is acted on by [activation] OTOG, OTOGL, STRC, TGFBR1, TGFBR2.
- SPTBN1 is acted on by [catalysis, same complex, shared input] PTK2, PTPRA.
- SPTBN1 is acted on by [catalysis] SRC.
- SPTBN1 is functionally linked, without direction, to [same complex, shared input] ACTR10, ACTR1A, ANK1, ANK2, ANK3, ARCN1, ARF4, ARFGAP1, ARFGAP2, ARFGAP3, BET1, BET1L, CAPZA1, CAPZA2, CAPZA3, CAPZB, CD55, CD59, COG1, COG2, COG3, COG4, COG5, COG6, COG7, COG8, COPA, COPB1, COPB2, COPE, COPG1, COPG2, COPZ1, COPZ2, DCTN1, DCTN2, DCTN3, DCTN4, DCTN5, DCTN6, DYNC1H1, DYNC1I1, DYNC1I2, DYNC1LI1, DYNC1LI2, DYNLL1, DYNLL2, FOLR1, FYN, GAB2, GBF1, GOLGA2, GOLGB1, GORASP1, GOSR1, GOSR2, GRB2, INS, KCNQ2, KCNQ3, KDELR1, KIRREL1, L1CAM, NCAM1, NPHS1, PIK3CA, PIK3R1, RAB1B, SCN1B, SCN5A, SMAD3, SOS1, STX5, TMED10, TMED2, TMED3, TMED7, TMED9, TMEM115, USO1, YKT6.
- SPTBN1 is functionally linked, without direction, to [same complex] CASK, CDH23, CIB2, CLIC5, EPB41L1, EPB41L3, EPS8, EPS8L2, ESPN, ESPNL, EZR, FSCN2, GRXCR1, GRXCR2, GSN, LHFPL5, MPP1, MSN, MYH9, MYO15A, MYO1C, MYO3A, MYO3B, MYO7A, NFASC, NRCAM, PCDH15, PJVK, PLS1, RDX, RIPOR2, SPTA1, SPTAN1, STAT5A, STAT5B, TMC1, TMC2, TMIE, TPRN, TRIOBP, TWF1, TWF2, USH1C, USH1G, WHRN, XIRP2.